Organism: Neisseria meningitidis serogroup C (strain 053442)

Sub-pathway: AMP from ADP
Step 1 of 1: Adenylate kinase, gene adk (NMCC_0784), UniProt A9M3Q2, EC 2.7.4.3
  AMP + ATP = 2 ADP [RHEA:12973]
  Location: Cytoplasm
  Function: Catalyzes the reversible transfer of the terminal phosphate group between ATP and AMP. Plays an important role in cellular energy homeostasis and in adenine nucleotide metabolism.
  Evidence for the pathway: by sequence model

Sub-pathway: AMP from adenine
Step 1 of 1: Adenine phosphoribosyltransferase, gene apt (NMCC_1572), UniProt A9M1N3, EC 2.4.2.7
  AMP + diphosphate = 5-phospho-alpha-D-ribose 1-diphosphate + adenine [RHEA:16609]
  Location: Cytoplasm
  Function: Catalyzes a salvage reaction resulting in the formation of AMP, that is energically less costly than de novo synthesis.
  Evidence for the pathway: by sequence model

Pathway: AMP biosynthesis via salvage pathway (purine metabolism) in Neisseria meningitidis serogroup C (strain 053442).
